Khnyn: innate immunity interactions
Curated in InnateDB. Organism: Mus musculus.

- Khnyn interacts with Irf8 (physical association; Khnyn dna). chromatin immunoprecipitation array, macrophage, ascites, PMID 21731497